Caption: Usually growth factors bind and activate EGFR on the cell membrane of cancer cells to stimulate the down-stream PI3K-Akt-mTOR and Ras-Raf-MEK pathway. Gene transcriptions and cell viability are enhanced. However the lymphocytes and antibodies elicited by EGFR-based vaccine block the binding of growth factor and EGFR
Paper: Cancer Microenvironment and Cancer Vaccine. Zhen-Yu Ding, et al. Cancer Microenviron. 2012 Dec;5(3):333-344. PMC3460047, F5
Pathway figure: Usually growth factors bind and activate EGFR on the cell membrane of cancer cells to stimulate the down-stream PI3K-Akt-mTOR and Ras-Raf-MEK pathway
